Reaction: H(+) [side 1] + ADP [side 1] + choline [side 2] + phosphate [side 1] = ATP [side 1] + choline [side 1] + H2O [side 1]
Mass and charge balanced. Transport between compartments.

The same reaction in each source database:
- BiGG: ADP C10H12N5O10P2 [cytosol] + H+ [cytosol] + Phosphate [cytosol] + Choline C5H14NO [extracellular] = ATP C10H12N5O13P3 [cytosol] + Choline C5H14NO [cytosol] + H2O H2O [cytosol]

Names: T00114b

Source identifiers: BiGG CHLabc_rev
MetaNetX MNXR155227
